Possible Homo sapiens genes, matched automatically to the figure's text: MTOR, NTRK1, PIK3CA, PIK3CB, PIK3CD, PIK3CG, PIK3R3, PIK3R4, PIK3R5, PIK3R6, PIK3R1, PIK3R2, AKT1, AKT2, AKT3, GSK3B, CREB1, CREB3, CREB5, CREB3L1, CREB3L2, CREB3L3, CREB3L4, CREM, ATF1, ATF2, NTRK2, MAPK1, MAPK3, MAPK11, MAPK12, MAPK13, MAPK14, MAPK8, MAPK9, MAPK10, EPHB2, BCL2L11, DLG4, NTRK3, PLCG1, PLCG2, ELF4, MEFV, PRRT2, PRKCA, PRKCB, PRKCD, PRKCE, PRKCG, PRKCH, PRKCI, PRKCQ, PRKCZ, PRKD3

Caption: NGF and BDNF signaling pathways inside neuronal cells. After NGF binding to the TrkA receptor, several signaling pathways and down-stream effectors are activated. In this cascade, the activation of the PI3K/AKT complex regulates cholinergic differentiation. Further, the promotion of the PI3K/AKT/mTOR axis inhibits the autophagic response. In parallel, the activation of the PI3K/AKT/GSK3 complex leads to neurite expansion. Along with these changes, the formation of the NGF/ERK/CREB complex improves learning and memory function. In contrast to NGF, BDNF binds to type B Trk. This attachment recruits the PLC/PKC increases synaptic activity and plasticity. In this molecular pathway, BDNF could inhibit the BIM and reduce apoptotic response in the neurons. Further, the regulation of the PI3K/Akt/mTOR axis regulates protein synthesis and PSD-95 trafficking into the synapses. The BDNF/TrkB improves neuronal survival through Erk5/Mef pathway. The neurite outgrowth is controlled via BDNF/TrkB/JAK/STAT pathway
Paper: Current knowledge and challenges associated with targeted delivery of neurotrophic factors into the central nervous system: focus on available approaches. Gozal Bahlakeh, et al. Cell Biosci. 2021;11:181. PMC8507154, F3
Pathway figure: Current knowledge and challenges associated with targeted delivery of neurotrophic factors into the central nervous system: focus on available approaches
